Type: complex
Organism: Homo sapiens

Curated causal relations that act on it:
IAPP (Islet amyloid polypeptide) up-regulates the activity of [this complex] by binding.
  Evidence (PMID 35324283; Homo sapiens): Amylin receptors (AMYRs) are heterodimers of the calcitonin (CT) receptor (CTR) and one of three receptor activity-modifying proteins (RAMPs), AMY1R, AMY2R, and AMY3R. Cryo-EM structures of active, Gs-coupled complexes of AMYRs and CTRs with peptide agonists.

CALCR (Calcitonin receptor) is a component of [this complex].
  Evidence (PMID 35324283; Homo sapiens): Amylin receptors (AMYRs) are heterodimers of the calcitonin (CT) receptor (CTR) and one of three receptor activity-modifying proteins (RAMPs), AMY1R, AMY2R, and AMY3R.

RAMP2 (Receptor activity-modifying protein 2) is a component of [this complex].
  Evidence (PMID 35324283; Homo sapiens): Amylin receptors (AMYRs) are heterodimers of the calcitonin (CT) receptor (CTR) and one of three receptor activity-modifying proteins (RAMPs), AMY1R, AMY2R, and AMY3R.

Regulated entity: Amylin receptor 2 complex
Identifier: SIGNOR-C667
Members: RAMP2, CALCR